Nitric oxide synthesis and signaling
Targeted Nitric Oxide Synthase Inhibitors for Migraine. Amynah A. Pradhan, et al. Neurotherapeutics. 2018 Apr;15(2):391-401. PMC5935643, Fig. 1

Nitric oxide synthesis and signaling. The three NO synthases: nNOS, eNOS, and iNOS produce NO through the oxidation of L-arginine. Soluble guanylyl cyclase (sGC) is the high affinity receptor for NO in the body. Upon binding of NO, sGC converts guanosine triphosphate (GTP) to cyclic guanosine monophosphate (cGMP), which in turn activates the cell membrane bound ion channels; hyperpolarization-activated cyclic nucleotide–gated channel (HCN), and cGMP-dependent protein kinase (PKG). PKG regulates a number of proteins through phosphorylation, and the results include altered gene expression, decreased intracellular calcium, and modified G protein coupled receptor activation []. Phosphodiesterase 5 (PDE5) specifically breaks down cGMP to GMP, thus acting as a negative regulator of this pathway

Candidate Homo sapiens genes, from OCR of the figure and alias matching: NT5C2, NOS3, SGCB, NOS1, PRKG1
